Equation: isorhapontigenin + S-adenosyl-L-methionine = 4'-O-methylisorhapontigenin + S-adenosyl-L-homocysteine + H(+)
Left side:
- isorhapontigenin: CHEBI:167830; formula C15H14O4, charge 0; SMILES COc1cc(/C=C/c2cc(O)cc(O)c2)ccc1O
- S-adenosyl-L-methionine [S-adenosyl-L-methionine zwitterion]: CHEBI:59789; formula C15H23N6O5S, charge 1; SMILES C[S+](CC[C@H]([NH3+])C(=O)[O-])C[C@H]1O[C@@H](n2cnc3c(N)ncnc32)[C@H](O)[C@@H]1O
Right side:
- 4'-O-methylisorhapontigenin: CHEBI:232111; formula C16H16O4, charge 0; SMILES COc1ccc(/C=C/c2cc(O)cc(O)c2)cc1OC
- S-adenosyl-L-homocysteine [S-adenosyl-L-homocysteine zwitterion]: CHEBI:57856; formula C14H20N6O5S, charge 0; SMILES Nc1ncnc2c1ncn2[C@@H]1O[C@H](CSCC[C@H]([NH3+])C(=O)[O-])[C@@H](O)[C@H]1O
- H(+) [hydron]: CHEBI:15378; formula H, charge 1; SMILES [H+]
Reaction SMILES (left to right): COC1=C(O)C=CC(/C=C/C2=CC(O)=CC(O)=C2)=C1.C[S+](CC[C@H]([NH3+])C(=O)[O-])C[C@H]1O[C@@H](N2C=NC3=C2N=CN=C3N)[C@H](O)[C@@H]1O>>COC1=CC=C(/C=C/C2=CC(O)=CC(O)=C2)C=C1OC.NC1=NC=NC2=C1N=CN2[C@@H]1O[C@H](CSCC[C@H]([NH3+])C(=O)[O-])[C@@H](O)[C@H]1O.[H+]
Status: approved, chemically balanced.

Enzymes curated in Swiss-Prot (1 proteins, 1 organisms):
- Acorus calamus (Sweet flag): OMT1 (A0A5A4PXL6; physiological direction left-to-right; experimental; PMID:30471982)

Literature: PMID:30471982

Enzyme classification: EC 2.1.1.399, resveratrol 4'-O-methyltransferase
Cross-references: MetaCyc RXN-24581
Rhea entry RHEA:82215.
